fa12 (cpd11433) in ModelSEED biochemistry

formula C17H33O2, charge -1, mass 269.0

Synonyms: Fatty acid (Anteiso-C17:0)

BiGG fa12

Formed in:
- 12 NADPH + 17 H+ + 6 Malonyl-CoA + 2-Methylbutyryl-CoA <=> 5 H2O + 12 NADP + 7 CoA + 6 CO2 + fa12 (rxn05276)
Consumed in:
- ATP + CoA + H+ + fa12 <=> PPi + AMP + fa12coa (rxn05251, EC 6.2.1.3)
- ATP + CoA + H+ + fa12 <=> PPi + AMP + Anteiso-C17:0 CoA (rxn10408, EC 6.2.1.3)
- Glycerol-3-phosphate + 0.024 Palmitate + 0.116 ocdca + 0.004 Myristic acid + 0.013 fa1 + 0.15 fa11 + 0.35 fa12 + 0.169 fa3 + 0.792 fa4 + 0.033 fa6 + 0.186 Fatty Acid (Anteiso-C19:0) + 0.063 Fatty Acid (C20:0) <=> 0.02 phosphatidate (Saureus) (rxn10872)
- 10.1 Palmitate + 7.7 fa11 + 18.1 fa12 + 19.3 fa3 + 32.7 fa4 + 4.7 fa6 <=> SA Free Fatty Acids (rxn10882)